PSG5 (Homo sapiens): relations recorded in Comparative Toxicogenomics Database
This database curates links between chemicals and genes. Its gene-to-gene pairs are inferred by rule, often only because both genes are linked to the same chemical, so the cited papers may not show a direct effect.

PSG5 has its expression controlled by RXRA [PMID 17475324].
PSG5 is affected by 2,3,7,8-tetrachlorodibenzodioxine [PMID 22903824]; 3-methylcholanthrene [PMID 20348232]; 9-cis-retinoic acid [PMID 17475324]; Arsenic [PMID 32525701]; Copper [PMID 24690739]; Resveratrol [PMID 23557933]; aflatoxin B1 [PMID 27153756]; benzo[a]pyrene [PMID 27901495]; beta-naphthoflavone [PMID 32858204]; cadmium atom [PMID 35301059]; chromium atom [PMID 21437242]; cyclosporin A [PMID 27989131]; diclofenac [PMID 17379860]; disulfiram [PMID 24690739]; lucanthone [PMID 21148553]; paracetamol [PMID 26690555]; potassium chromate [PMID 22714537]; silicon dioxide [PMID 25351596]; sodium arsenite [PMID 34032870].
PSG5 is in a complex with AHR; RXRA.